Melatonin biosynthesis in Ovis aries (Sheep)

Class: Aromatic compound metabolism

Sub-pathway: melatonin from serotonin
Step 1 of 2: Serotonin N-acetyltransferase, gene AANAT, UniProt Q29495, EC 2.3.1.87
  a 2-arylethylamine + acetyl-CoA = an N-acetyl-2-arylethylamine + CoA + H(+) [RHEA:20497] PMID:10319816, PMID:11313340, PMID:11884405, PMID:11902838, PMID:15644438, PMID:18362150
  serotonin + acetyl-CoA = N-acetylserotonin + CoA + H(+) [RHEA:25217] PMID:11313340
  tryptamine + acetyl-CoA = N-acetyltryptamine + CoA + H(+) [RHEA:66196] PMID:11313340, PMID:11884405
  2-phenylethylamine + acetyl-CoA = N-(2-phenylethyl)acetamide + CoA + H(+) [RHEA:66148] PMID:11313340
  tyramine + acetyl-CoA = N-acetyltyramine + CoA + H(+) [RHEA:66136] PMID:11313340
  Location: Cytoplasm
  Function: Catalyzes the N-acetylation of serotonin to N-acetylserotonin, the penultimate step in melatonin biosynthesis. It is the key regulatory enzyme controlling the circadian rhythm of melatonin production in the pineal gland. In addition to serotonin, AANAT acetylates several other arylalkylamines, including tryptamine, 2-phenylethylamine, and tyramine.
  Evidence for the pathway: curator inference
